ACOT13 (Homo sapiens): relations recorded in Comparative Toxicogenomics Database

ACOT13 is affected by (-)-epigallocatechin 3-gallate [PMID 22079256]; 2-methylcholine [PMID 21179406]; 5-aza-2'-deoxycytidine [PMID 23300844]; Salinomycin [PMID 19682730]; aflatoxin B1 [PMID 22100608]; aristolochic acid A [PMID 33212167]; atrazine [PMID 22378314]; benzo[a]pyrene [PMID 26238291, 27901495, 32234424]; benzo[a]pyrene diol epoxide I [PMID 20382639]; bisphenol A [PMID 34186270]; bisphenol F [PMID 34186270]; carbamazepine [PMID 25979313]; chloropicrin [PMID 26352163]; cisplatin [PMID 23300844, 27392435]; copper(II) sulfate [PMID 19549813]; cyclosporin A [PMID 25562108, 27989131]; dicrotophos [PMID 28302478]; doxorubicin [PMID 29803840]; hydrogen peroxide [PMID 21179406]; isotretinoin [PMID 20436886]; ivermectin [PMID 32959892]; menadione [PMID 20044591]; methylarsonous acid [PMID 24625837]; methylmercury chloride [PMID 23458150, 27188386]; nickel sulfate [PMID 22714537].
ACOT13 is affected by paracetamol [PMID 25704631, 33387578]; potassium chromate [PMID 22079256]; quercetin [PMID 21632981]; rotenone [PMID 29955902]; sunitinib [PMID 31533062]; thapsigargin [PMID 22378314]; tunicamycin [PMID 22378314]; urethane [PMID 28818685]; valproic acid [PMID 25979313, 29154799].